Text mining of the figure suggests these Homo sapiens genes: CYP46A1, CYP27A1, CYP7A1, CYP7B1, CYP8B1

Caption: Synthesis of bile acids (BA). The classical pathway is initiated by cytochrome P450 7A1 (CYP7A1). CYP7A1 converts cholesterol to 7α-hydroxycholesterol. 7α-hydroxycholesterol is then converted to 7α-hydroxy-4-cholesten-3-one. Cytochrome P450 8B1 (CYP8B1) leads the production of CA from 7α-hydroxy-4-cholesten-3-one. 7α-hydroxy-4-cholesten-3-one is also converted to CDCA by cytochrome P450 27A1 (CYP27A1). The alternative pathway begins with converting cholesterol to (25R)-26-hydroxycholesterol by CYP27A1. Cytochrome P450 7B1 (CYP7B1) leads (25R)-26-hydroxycholesterol to CDCA. CDCA is converted to α-muricholic acid (MCA), and β-MCA. These BA are then conjugated with glycine or taurine. BA in rodents are also conjugated with taurine in the liver. BA synthesized in the liver are called primary BA. In the brain, 24S-hydroxycholesterol is converted from cholesterol by cytochrome P450 46A1 (CYP46A1). 24S-hydroxycholesterol is a precursor of 3β-hydroxy-5-cholenoic acid, which can be converted to CDCA through the intermediates (3β, 7α-dihydroxy-5-cholenoic acid and 7α-hydroxy-3-oxo-4-cholenoic acid). A large amount of (25R)-26-hydoxycholesterol incorporates to brain from circulation, and (25R)-26-hydoxycholesterol can also be converted to 3β-hydroxy-5-cholenoic acid.
Paper: The Biosynthesis, Signaling, and Neurological Functions of Bile Acids. Yoshimitsu Kiriyama, et al. Biomolecules. 2019 Jun;9(6):232. PMC6628048, F1
Pathway figure: Synthesis of bile acids (BA)
